Organism: Mus musculus
Source: CORUM 5.0

Subunits:
Isl1
Lhx3
Tgfb1i1

Complex: LIM protein complex Lhx3-Tgfb1i1-Isl1